A biochemical reaction

## Equation
4,4'-Diapo-zeta-carotene + FAD <=> 4,4'-Diaponeurosporene + FADH2

## Compounds
FAD (C00016, C27H33N9O15P2)
FADH2 (C01352, C27H35N9O15P2)
4,4'-Diaponeurosporene (C16145, C30H42)
4,4'-Diapo-zeta-carotene (C19841, C30H44)

## Substrate-product pairs
FAD / FADH2 (RC00126)
4,4'-Diaponeurosporene / 4,4'-Diapo-zeta-carotene (RC01214)

Name of this reaction: 4,4'-diapophytoene:FAD oxidoreductase
KEGG reaction R09745

## Enzymes
4,4'-diapophytoene desaturase (4,4'-diapolycopene-forming) (EC 1.3.8.2)

## Orthologs
4,4'-diapophytoene desaturase (crtN, K10209)

## Cross-references
RHEA: 31406
